Possible Homo sapiens genes, matched automatically to the figure's text: CASR, BAX, ULK1

Caption: A. membranaceus exerts anti-apoptotic and autophagy regulatory effects. (A) Anti-apoptotic signaling pathways. AS-IV inhibits neuronal apoptosis through multiple pathways. AS-IV suppresses the phosphorylation of c-Jun N-terminal kinase (JNK) and downregulates the expression of the calcium-sensing receptor (CaSR), thereby preventing the activation of pro-apoptotic cascades. Concurrently, it activates the pro-survival PI3K/Akt and ERK signaling pathways. The net effect is a shift in the mitochondrial balance towards cell survival, characterized by a decrease in the Bax/Bcl-2 ratio, inhibition of cytochrome c (Cyto C) and apoptosis-inducing factor (AIF) release from mitochondria, and subsequent suppression of the key executioner caspase, caspase-3. (B) Regulation of autophagy. A. membranaceus components modulate the highly conserved autophagy pathway to exert neuroprotective effects. A key mechanism involves the inhibition of the PI3K/Akt/mTORC1 signaling axis. By reducing mTORC1 activity, A. membranaceus relieves its suppression on the ULK1 complex and Beclin-1, thereby initiating autophagosome formation. This promotes the sequestration of damaged organelles and protein aggregates into a phagophore, which matures into an autophagosome and subsequently fuses with a lysosome to form an autolysosome, where cargo is degraded and recycled. The regulation of this process helps maintain cellular homeostasis in neurons under stress. This figure is original and was created by the authors for this publication
Paper: Exploring the Neuroprotective Potential of Astragalus membranaceus in Central Nervous System Diseases. Jiajia Sang, et al. Biomolecules. 2025 Dec;15(12). PMC12730807, F4
Pathway figure: Exploring the Neuroprotective Potential of Astragalus membranaceus in Central Nervous System Diseases
